BQ 518
KEGG compound C11589

Properties
- Formula: C32H38N6O7S
- Exact mass: 650.2523
- Mol weight: 650.7451

Cross-references
- PubChem: 13754
- ChEBI: 2967
- NIKKAJI: J2.775.231D
